Organism: Homo sapiens
Category: Metabolic

Summary:
Metabolites of Nimodipine are predicted with biotransformer.

Proteins:
Cytochrome P450 3A4 (CYP3A4, P08684)

Compounds and other labels in the diagram:
Liver; Nimodipine

References:
PMID 35536252

Pathway: Nimodipine Predicted Metabolism Pathway new (PW176105)